Ar (MGI:MGI:88064)
Organism: Mus musculus
Type: Gene Ontology causal activity model

Annotated activities:
- Ar has ATPase binding [PMID 12058073]
- Ar has DNA-binding transcription factor activity [PMID 16254014]
- Ar acts causally upstream of or within fertilization [PMID 19574395]
- Ar acts causally upstream of or within tertiary branching involved in mammary gland duct morphogenesis [PMID 14676301]
- Ar acts causally upstream of or within regulation of DNA-templated transcription [PMID 14576337]
- Ar acts causally upstream of or within Leydig cell differentiation (results in acquisition of features of Leydig cell) [PMID 19574395]
- Ar acts causally upstream of or within prostate gland growth (occurs in ventral prostate gland) [PMID 17317769, PMID 17652515]
- Ar acts causally upstream of or within lateral sprouting involved in mammary gland duct morphogenesis [PMID 14676301]
- Ar acts causally upstream of or within negative regulation of epithelial cell proliferation (occurs in prostate epithelium) [PMID 17652515]
- Ar acts causally upstream of or within androgen receptor signaling pathway [PMID 15199138]
- Ar acts causally upstream of or within positive regulation of transcription by RNA polymerase II (occurs in Sertoli cell; input Rhox5) [PMID 21427128]
- Ar acts causally upstream of or within male gonad development [PMID 10319319]
- Ar acts causally upstream of or within in utero embryonic development [PMID 10319319]
- Ar acts causally upstream of or within regulation of gene expression (occurs in testis) [PMID 17332066]
- Ar acts causally upstream of or within regulation of developmental growth [PMID 17317769]
- Ar acts causally upstream of or within animal organ formation (results in formation of anatomical entity epididymis) [PMID 17317769]
- Ar acts causally upstream of or within reproductive system development [PMID 19574395]
- Ar acts causally upstream of or within positive regulation of epithelial cell proliferation involved in prostate gland development [PMID 11535819]
- Ar acts causally upstream of or within male somatic sex determination [PMID 5452809]
- Ar acts causally upstream of or within reproductive structure development (results in development of seminal vesicle) [PMID 17317769]
- Ar acts causally upstream of or within reproductive structure development (results in development of epididymis) [PMID 17317769]
- Ar acts causally upstream of or within prostate gland epithelium morphogenesis [PMID 17652515]
- Ar acts causally upstream of or within positive regulation of intracellular estrogen receptor signaling pathway [PMID 14676301]
- Ar acts causally upstream of or within epithelial cell morphogenesis (occurs in epididymis) [PMID 21084446]
- Ar acts causally upstream of or within positive regulation of transcription by RNA polymerase II (input Klkb1) [PMID 16254014]
- Ar acts causally upstream of or within regulation of gene expression (input Rhox5) [PMID 25972016]
- Ar acts causally upstream of or within prostate gland growth (occurs in prostate epithelium) [PMID 17652515]
- Ar acts causally upstream of or within spermatogenesis [PMID 18403489]
- Ar acts causally upstream of or within positive regulation of MAPK cascade [PMID 14676301]
- Ar acts causally upstream of or within male gonad development (results in development of testis) [PMID 17317769]
- Ar acts causally upstream of or within morphogenesis of an epithelial fold [PMID 17652515]
- Ar acts causally upstream of or within regulation of prostatic bud formation [PMID 12941620]
- Ar acts causally upstream of or within positive regulation of transcription by RNA polymerase II [PMID 17332066, PMID 23487765]
- Ar acts causally upstream of or within mammary gland alveolus development (results in development of mammary gland alveolus) [PMID 14676301]
- Ar acts causally upstream of or within epithelial cell differentiation involved in prostate gland development (occurs in prostate epithelium; results in acquisition of features of epithelial cell) [PMID 17652515]
- Ar acts causally upstream of or within positive regulation of insulin-like growth factor receptor signaling pathway [PMID 14676301]
- Ar acts causally upstream of or within animal organ formation (results in formation of anatomical entity seminal vesicle) [PMID 17317769]
- Ar acts causally upstream of or within male genitalia morphogenesis [PMID 19282366]
- Ar acts causally upstream of or within seminiferous tubule development [PMID 21084446]
- Ar acts causally upstream of or within prostate gland growth (occurs in anterior prostate gland) [PMID 17317769]
- Ar acts causally upstream of or within regulation of transcription by RNA polymerase II [PMID 17332066]
- Ar acts causally upstream of or within multicellular organism growth [PMID 19574395]
- Ar acts causally upstream of or within prostate gland growth (occurs in prostate gland dorsolateral lobe) [PMID 17317769]
- Ar acts causally upstream of or within prostate induction (part of androgen receptor signaling pathway; occurs in prostate gland) [PMID 17317769]
- Ar acts causally upstream of or within regulation of systemic arterial blood pressure [PMID 18468998]
- Ar acts causally upstream of or within single fertilization [PMID 21084446]
- Ar has nuclear receptor activity [PMID 15199138]
- Ar has protein binding; input Ube3a [PMID 16254014]
- Ar has protein binding; input Slc30a9 [PMID 15988012]
- Ar has protein binding; input Atrx [PMID 21427128]
- Ar has protein binding; input Cmtm2a [PMID 14576337]
- Ar has protein binding; input Mdm2 [PMID 12145204]
- Ar has protein binding; input Snta1 [PMID 18468998]
- Ar has sequence-specific DNA binding [PMID 8119157]
Other statements:
- Ar (located in cytoplasm) [PMID 12145204]
- Ar (located in nucleus (part of epithelial cell; part of prostate epithelium)) [PMID 11356695]
- Ar (located in nucleus (part of granulosa cell; part of ovary follicle)) [PMID 12801993]
- Ar (located in nucleus (part of prostate epithelium)) [PMID 18827067]
- Ar (located in nucleus) [PMID 15660130]
- Ar (located in plasma membrane) [PMID 18468998]
- Ar (part of protein-containing complex) [PMID 18468998]
- nucleus (part of prostate epithelium) [PMID 11105903]